# PIGP deficiency
KEGG variant 51227v1, Homo sapiens
Type: Loss of function
Gene: PIGP  phosphatidylinositol N-acetylglucosaminyltransferase subunit P isoform 1

Variations:
- mutations; OmimVar: 605938

Networks:
- GPI-anchor biosynthesis (nt06018)

Diseases:
- Inherited glycosylphosphatidylinositol deficiencies (H01489)

References:
- Johnstone DL et al. Compound heterozygous mutations in the gene PIGP are associated with early infantile epileptic encephalopathy. Hum Mol Genet 26:1706-1715 (2017) doi:10.1093/hmg/ddx077
